Curated chemical-gene interactions, Comparative Toxicogenomics Database
Organism: organism not stated

The compound results in decreased activity of protein:
- PTGS2 (PMID 12891558)

Compound: 4-(4-cyclohexyl-2-methyloxazol-5-yl)-2-fluorobenzenesulfonamide (MeSH C110453)
